Organism: Rattus norvegicus
Source: CORUM
Cell line: liver
Purification: coimmunoprecipitation
Reference: PMID 1315316

Subunits (3):
- Napa (NSF attachment protein alpha): Alpha-soluble NSF attachment protein
- Nsf (N-ethylmaleimide sensitive factor, vesicle fusing ATPase): Vesicle-fusing ATPase
- Stx1a (syntaxin 1A): Syntaxin-1A

Complex: Nsf-Stx1a-Napa complex
Functions: vesicle fusion; synaptic vesicle transport; synaptic vesicle exocytosis
